IMP biosynthesis via de novo pathway in Neisseria meningitidis serogroup A / serotype 4A (strain DSM 15465 / Z2491)

Class: Purine metabolism

Sub-pathway: 5-amino-1-(5-phospho-D-ribosyl)imidazole from N(2)-formyl-N(1)-(5-phospho-D-ribosyl)glycinamide
Step 1 of 2: Phosphoribosylformylglycinamidine synthase, gene purL (NMA0445), UniProt Q9JWC5, EC 6.3.5.3
  N(2)-formyl-N(1)-(5-phospho-beta-D-ribosyl)glycinamide + L-glutamine + ATP + H2O = 2-formamido-N(1)-(5-O-phospho-beta-D-ribosyl)acetamidine + L-glutamate + ADP + phosphate + H(+) [RHEA:17129]
  Location: Cytoplasm
  Function: Phosphoribosylformylglycinamidine synthase involved in the purines biosynthetic pathway. Catalyzes the ATP-dependent conversion of formylglycinamide ribonucleotide (FGAR) and glutamine to yield formylglycinamidine ribonucleotide (FGAM) and glutamate.
  Evidence for the pathway: by sequence model
Step 2 of 2: Phosphoribosylformylglycinamidine cyclo-ligase, gene purM (NMA1421), UniProt Q9JUA2, EC 6.3.3.1
  2-formamido-N(1)-(5-O-phospho-beta-D-ribosyl)acetamidine + ATP = 5-amino-1-(5-phospho-beta-D-ribosyl)imidazole + ADP + phosphate + H(+) [RHEA:23032]
  Location: Cytoplasm
  Evidence for the pathway: by sequence model

Sub-pathway: 5-amino-1-(5-phospho-D-ribosyl)imidazole-4-carboxamide from 5-amino-1-(5-phospho-D-ribosyl)imidazole-4-carboxylate
Step 1 of 2: Phosphoribosylaminoimidazole-succinocarboxamide synthase, gene purC (NMA0968), UniProt Q9JV73, EC 6.3.2.6
  5-amino-1-(5-phospho-D-ribosyl)imidazole-4-carboxylate + L-aspartate + ATP = (2S)-2-[5-amino-1-(5-phospho-beta-D-ribosyl)imidazole-4-carboxamido]succinate + ADP + phosphate + 2 H(+) [RHEA:22628]
  Evidence for the pathway: by sequence model

Sub-pathway: 5-formamido-1-(5-phospho-D-ribosyl)imidazole-4-carboxamide from 5-amino-1-(5-phospho-D-ribosyl)imidazole-4-carboxamide (10-formyl THF route)
Step 1 of 1: Bifunctional purine biosynthesis protein PurH, gene purH (NMA1182), UniProt Q9JUQ8, EC 2.1.2.3, 3.5.4.10
  (6R)-10-formyltetrahydrofolate + 5-amino-1-(5-phospho-beta-D-ribosyl)imidazole-4-carboxamide = 5-formamido-1-(5-phospho-D-ribosyl)imidazole-4-carboxamide + (6S)-5,6,7,8-tetrahydrofolate [RHEA:22192]
  IMP + H2O = 5-formamido-1-(5-phospho-D-ribosyl)imidazole-4-carboxamide [RHEA:18445]
  Evidence for the pathway: by sequence model

Sub-pathway: IMP from 5-formamido-1-(5-phospho-D-ribosyl)imidazole-4-carboxamide
Step 1 of 1: Bifunctional purine biosynthesis protein PurH, gene purH (NMA1182), UniProt Q9JUQ8, EC 2.1.2.3, 3.5.4.10
  (6R)-10-formyltetrahydrofolate + 5-amino-1-(5-phospho-beta-D-ribosyl)imidazole-4-carboxamide = 5-formamido-1-(5-phospho-D-ribosyl)imidazole-4-carboxamide + (6S)-5,6,7,8-tetrahydrofolate [RHEA:22192]
  IMP + H2O = 5-formamido-1-(5-phospho-D-ribosyl)imidazole-4-carboxamide [RHEA:18445]
  Evidence for the pathway: by sequence model

Sub-pathway: N(1)-(5-phospho-D-ribosyl)glycinamide from 5-phospho-alpha-D-ribose 1-diphosphate
Step 2 of 2: Phosphoribosylamine--glycine ligase, gene purD (NMA0238), UniProt Q9JWU6, EC 6.3.4.13
  5-phospho-beta-D-ribosylamine + glycine + ATP = N(1)-(5-phospho-beta-D-ribosyl)glycinamide + ADP + phosphate + H(+) [RHEA:17453]
  Cofactors: Mg(2+), Mn(2+)
  Evidence for the pathway: by sequence model
